Pathway figure: Mammalian target of rapamycin/hypoxia-inducible factor-1/vascular endothelial growth factor signaling pathway in angiogenesis in solid cancer
Paper: Signaling pathway/molecular targets and new targeted agents under development in hepatocellular carcinoma. Masatoshi Kudo. World J Gastroenterol. 2012 Nov 14;18(42):6005-6017. PMC3496878, F5
Text mining of the figure suggests these Homo sapiens genes: VEGFA, VEGFB, MTOR, VEGFD, VEGFC, SETD2, FKBP1A, PGF

Caption: Mammalian target of rapamycin/hypoxia-inducible factor-1/vascular endothelial growth factor signaling pathway in angiogenesis in solid cancer. HIF: Hypoxia-inducible factor; VEGF: Vascular endothelial growth factor; mTOR: Mammalian target of rapamycin; FKBP12: FK506-binding protein 12.
